AI3 (SGD:S000007263)
Organism: Saccharomyces cerevisiae S288C
Type: Gene Ontology causal activity model

Annotated activities:
- AI3 has endonuclease activity [PMID 7797552]
- AI3 has no recorded biological process [GO_REF:0000015]
Other statements:
- AI3 (located in mitochondrion) [PMID 7797552]